Roxatidine
KEGG drug group DG00019

Class:
* Gastrointestinal agent
* DG01975  Agents for peptic ulcer
* DG01481  Histamine receptor H2 antagonist

Members:
* D08494  Roxatidine (INN)
* D01467  Roxatidine acetate hydrochloride (JP18/USAN)  <JP>
* D08495  Roxatidine acetate (BAN)

Comment:
* ATC code: A02BA06
